Organism: Homo sapiens
Source: CollecTRI2
Regulator class: DNA-binding transcription factor
Content: signed links from curated resources and from text mining of abstracts (ExTRI2); counts in brackets are statements of an increase or a decrease

Activated targets (38):
- ALOX5AP (arachidonate 5-lipoxygenase activating protein): ExTRI2, TFactS; PMID 21495793
- BPI (bactericidal permeability increasing protein): ExTRI2 (7 up, 0 down); PMID 17483073, 16684888
- CAMP (cathelicidin antimicrobial peptide): ExTRI2, GEREDB (4 up, 0 down); PMID 11313242, 12515729, 24398327
- CARD10 (caspase recruitment domain family member 10): ExTRI2; PMID 29773596
- CCL2 (C-C motif chemokine ligand 2): ExTRI2; PMID 9593684
- CCL3 (C-C motif chemokine ligand 3): ExTRI2; PMID 9593684
- CCL4 (C-C motif chemokine ligand 4): ExTRI2; PMID 9593684
- CEACAM8 (CEA cell adhesion molecule 8): ExTRI2; PMID 10330422
- CSF1R (colony stimulating factor 1 receptor): ExTRI2; PMID 9593684
- CSF3R (colony stimulating factor 3 receptor): ExTRI2, GOA (4 up, 0 down); PMID 10233885, 17347301, 10891464, 15223604
- CTSG (cathepsin G): TRRUST, DoRothEA_A; PMID 16019164
- DCTN6 (dynactin subunit 6): ExTRI2; PMID 16531405
- DDIT4 (DNA damage inducible transcript 4): GEREDB; PMID 17379067
- ELANE (elastase, neutrophil expressed): ExTRI2, GEREDB (4 up, 0 down); PMID 17347301, 10233885, 10757811
- G0S2 (G0/G1 switch 2): ExTRI2 (2 up, 0 down); PMID 27605212
- GPX4 (glutathione peroxidase 4): ExTRI2, HTRI (3 up, 0 down); PMID 17688422
- HP (haptoglobin): GEREDB; PMID 16543473
- IL6 (interleukin 6): ExTRI2; PMID 9593684
- ITGAM (integrin subunit alpha M): ExTRI2 (3 up, 0 down); PMID 17094903, 16531405, 10330422
- LBR (lamin B receptor): ExTRI2; PMID 27342846, 18621876
- LCN2 (lipocalin 2): ExTRI2, GEREDB (4 up, 0 down); PMID 12515729, 24599361, 24398327
- LTC4S (leukotriene C4 synthase): ExTRI2; PMID 21495793
- LTF (lactotransferrin): ExTRI2, TRRUST, TFactS, SIGNOR, DoRothEA_A (7 up, 0 down); PMID 12522000, 15588942, 10556201, 12515729
- MIMT1 (MER1 repeat containing imprinted transcript 1): ExTRI2 (2 up, 0 down); PMID 17347301, 9614080
- MMP8 (matrix metallopeptidase 8): ExTRI2, GEREDB (3 up, 0 down); PMID 12515729, 17244686
- MPO (myeloperoxidase): ExTRI2; PMID 9614080, 9032264, 10757811
- MXD1 (MAX dimerization protein 1): ExTRI2; PMID 14576045
- MYB (MYB proto-oncogene, transcription factor): ExTRI2, TFactS; PMID 30335887
- NCF1 (neutrophil cytosolic factor 1): ExTRI2; PMID 10556201
- ORM1 (orosomucoid 1): GEREDB; PMID 15941779
- P4HA2 (prolyl 4-hydroxylase subunit alpha 2): ExTRI2 (2 up, 0 down); PMID 36906285
- PER2 (period circadian regulator 2): ExTRI2, GEREDB (2 up, 0 down); PMID 15985538
- PIK3CG (phosphatidylinositol-4,5-bisphosphate 3-kinase catalytic subunit gamma): ExTRI2 (4 up, 0 down); PMID 20661648
- S100A8 (S100 calcium binding protein A8): ExTRI2; PMID 11169745
- S100A9 (S100 calcium binding protein A9): ExTRI2; PMID 11169745
- SRM (spermidine synthase): ExTRI2; PMID 27189574
- TLR9 (toll like receptor 9): ExTRI2, GEREDB (2 up, 0 down); PMID 15294971
- TREM1 (triggering receptor expressed on myeloid cells 1): ExTRI2; PMID 28440307

Repressed targets (14):
- APOC2 (apolipoprotein C2): ExTRI2; PMID 16204633
- APOE (apolipoprotein E): ExTRI2; PMID 16204633
- BCL2 (BCL2 apoptosis regulator): ExTRI2; PMID 29977016, 16531405
- BCL2L1 (BCL2 like 1): ExTRI2; PMID 16531405
- CCND2 (cyclin D2): ExTRI2; PMID 16531405
- GATA1 (GATA binding protein 1): ExTRI2, TRRUST, TFactS, DoRothEA_A (0 up, 2 down); PMID 12202480, 15016648
- MBP (myelin basic protein): ExTRI2 (1 up, 1 down); PMID 12202480, 12515729
- MS4A3 (membrane spanning 4-domains A3): ExTRI2; PMID 34780648
- MYC (MYC proto-oncogene, bHLH transcription factor): ExTRI2, TRRUST, TFactS, GEREDB, DoRothEA_A (0 up, 6 down); PMID 12947005, 17094903, 18776924
- PRG2 (proteoglycan 2, pro eosinophil major basic protein): ExTRI2, TRRUST; PMID 12202480
- RETN (resistin): ExTRI2, GEREDB (1 up, 1 down); PMID 17183659, 15064728
- SCARB1 (scavenger receptor class B member 1): ExTRI2; PMID 16204633
- SPI1 (Spi-1 proto-oncogene): TRRUST, TFactS, DoRothEA_A (0 up, 2 down); PMID 12202480
- TNF (tumor necrosis factor): ExTRI2; PMID 10216107

Targets with no sign in the literature, given a positive sign by the database's default rules (10):
- RETNLB (resistin like beta): ExTRI2; PMID 17183659
- NOL3 (nucleolar protein 3): TFactS
- KLK8 (kallikrein related peptidase 8): ExTRI2; PMID 24658030
- CDKN1B (cyclin dependent kinase inhibitor 1B): ExTRI2; PMID 14576045
- SST (somatostatin): TFactS
- EP300 (EP300 lysine acetyltransferase): GEREDB; PMID 17989716
- IL7R (interleukin 7 receptor): ExTRI2; PMID 29977016
- SELL (selectin L): ExTRI2; PMID 10216107
- LRG1 (leucine rich alpha-2-glycoprotein 1): ExTRI2, NTNU Curated; PMID 18272588
- MMP2 (matrix metallopeptidase 2): ExTRI2, TRRUST; PMID 19853299

Regulator: CEBPE (CCAAT enhancer binding protein epsilon)
